Glycogen synthesis

Organism: Homo sapiens
Source: Reactome R-HSA-3322077; GO: glycogen biosynthetic process (GO:0005978)

Part of: Glycogen metabolism

Glycogen, a highly branched glucose polymer, is formed and broken down in most human tissues, but is most abundant in liver and muscle, where it serves as a major stored fuel. Glycogen metabolism has been studied in most detail in muscle, although considerable experimental data are available concerning these reactions in liver as well. Glycogen metabolism in other tissues has not been studied as extensively, and is thought to resemble the muscle process. Glycogen synthesis involves five reactions. The first two, conversion of glucose 6-phosphate to glucose 1-phosphate and synthesis of UDP-glucose from glucose 1-phosphate and UTP, are shared with several other pathways. The next three reactions, the auto-catalyzed synthesis of a glucose oligomer on glycogenin, the linear extension of the glucose oligomer catalyzed by glycogen synthase, and the formation of branches catalyzed by glycogen branching enzyme, are unique to glycogen synthesis. Repetition of the last two reactions generates large, extensively branched glycogen polymers. The catalysis of glycogenin glucosylation and oligoglucose chain extension by distinct isozymes in liver and nonhepatic tissues allows them to be regulated independently (Agius 2008; Bollen et al. 1998; Roach et al. 2012).
References, PMID: 22248338, 9806880, 18651836

Steps in order:

(1) PGM1:Mg2+ isomerises G6P to G1P
Cytosolic phosphoglucomutase1 (PGM1) catalyses the reversible conversion of glucose 6-phosphate (G6P) to glucose 1-phosphate (G1P) (March et al. 1993; Quick et al. 1974).
Reaction: G6P -> G1P
Compartment: cytosol
Catalyst: PGM1:Mg2+, phosphoglucomutase activity (EC 5.4.2.2)
Where:
  G6P = alpha-D-glucose 6-phosphate(2-)
  G1P = alpha-D-glucose 1-phosphate(2-)
  PGM1:Mg2+ = complex of PGM1, Mg2+
References, PMID: 4829444, 7902568
Follows, from another pathway: HK1,2,3,GCK,HKDC1 phosphorylate Glc to form G6P (in Glycolysis)
Leads to: step 2

(2) UTP + D-glucose 1-phosphate => pyrophosphate + UDP-glucose
Cytosolic UDP-glucose pyrophosphorylase 2 (UGP2) catalyzes the reaction of UTP and glucose 1-phosphate to form UDP glucose and pyrophosphate (Knop and Hansen 1970; Duggleby et al. 1996). UGP2 is inferred to occur in the cell as a homooctamer from studies of its bovine homologue (Levine et al. 1969).
Reaction: G1P + UTP + H+ -> PPi + UDP-Glc
Compartment: cytosol
Catalyst: 8xUGP2, UTP:glucose-1-phosphate uridylyltransferase activity (EC 2.7.7.9)
Where:
  UDP-Glc = UDP-alpha-D-glucose(2-)
  8xUGP2 = complex of 8 UGP2
References, PMID: 5427280, 8631325, 5348606
Follows, from another pathway: glycogen-glycogenin-2 + n orthophosphate => limit dextrin-glycogenin-2 + n D-glucose 1-phosphate [PYGL] (in Glycogen breakdown (glycogenolysis))
Leads to: step 19, step 3, step 22, step 11
Leads on, in another pathway, to: PPA1 hydrolyzes pyrophosphate to orthophosphate (in Pyrophosphate hydrolysis); UDP-glucose is oxidised to UDP-glucuronate (in Formation of the active cofactor, UDP-glucuronate)

(3) Autoglucosylation of GYG1 complexed with GYS1-a
Glycogenin 1 (GYG1) catalyzes its autoglycosylation reaction with UDP-glucose to form oligo (1,4)-alpha-D-glucosyl GYG1 (Moslemi et al. 2010). The oligosaccharide is annotated here as containing four glucose residues. Glycogenin occurs as a homodimer complexed with two molecules of glycogen synthase 1 (GYS1), here in an unphosphorylated (a) form (Roach et al. 2012).
Reaction: GYG1:GYS1-a tetramer + 8 UDP-Glc -> 8 H+ + oligoGlc-GYG1:GYS1-a tetramer + 8 UDP
Compartment: cytosol
Catalyst: GYG1:GYS1-a tetramer, glycogenin glucosyltransferase activity (active unit: GYG1) (EC 2.4.1.186)
Where:
  GYG1:GYS1-a tetramer = complex of Mg2+, 2 GYG1, 2 GYS1
  oligoGlc-GYG1:GYS1-a tetramer = complex of Mg2+, 2 GYS1, 2 oligo((1,4)-alpha-glucosyl) GYG1
  oligo((1,4)-alpha-glucosyl) GYG1: with O4'-glucosyl-L-tyrosine at 195
References, PMID: 22248338, 20357282
Leads to: step 4

(4) GYS1 catalyzes the polyglucosylation of oligoGlc-GYG1
Unphosphorylated glycogen synthase 1 (GYS1-a) complexed with oligo-D-glucose-GYG1 catalyzes the polyglucosylation of the latter. (Here the addition of four glucose residues is annotated.) (Cameron et al. 2009; Roach et al. 2012).
Reaction: oligoGlc-GYG1:GYS1-a tetramer + 8 UDP-Glc -> polyGlc-GYG1:GYS1-a tetramer + 8 H+ + 8 UDP
Compartment: cytosol
Catalyst: oligoGlc-GYG1:GYS1-a tetramer, alpha-1,4-glucan glucosyltransferase (UDP-glucose donor) activity (active unit: GYS1) (EC 2.4.1.11)
Where:
  polyGlc-GYG1:GYS1-a tetramer = complex of 2 poly((1,4)-alpha-glucosyl)GYG1, Mg2+, 2 GYS1
  poly((1,4)-alpha-glucosyl)GYG1: with O4'-glucosyl-L-tyrosine at 195
References, PMID: 22248338, 19699667
Leads to: step 5

(5) GBE1 catalyzes branch formation in polyGlc-GYG1 complexed with GYS1-a
Cytosolic glycogen branching enzyme (GBE1) associated with glycogen granules transfers terminal alpha(1,4) glucose blocks to form alpha(1,6) branches on growing glycogen molecules formed on glycogenin 1 (GYG1) complexed with unphosphorylated glycogen synthase 1 (GYS1-a) (Bao et al. 1996; Roach et al. 2012).
Reaction: polyGlc-GYG1:GYS1-a tetramer -> glycogen-GYG1:GYS1-a tetramer
Compartment: cytosol
Catalyst: GBE1, 1,4-alpha-glucan branching enzyme activity (EC 2.4.1.18)
Where:
  glycogen-GYG1:GYS1-a tetramer = complex of Mg2+, 2 glycogen-GYG1, 2 GYS1
  glycogen-GYG1: with O4'-glucosyl-L-tyrosine at 195
References, PMID: 22248338, 8613547
Leads to: step 6

(6) PPP1R3C binds to glycogen:GYG1:GYS1
Protein phosphatase 1 regulatory subunit 3C (PPP1R3C, PTG) binds to glycogen particles containing GYG1 (glycogenin 1) and GYS1 (glycogen synthase 1). PPP1R3C appears to function as a scaffolding protein to mediate association of other proteins with glycogen granules and to promote the synthesis of glycogen (Worby et al. 2008).
Reaction: glycogen-GYG1:GYS1-a tetramer + PPP1R3C -> PTG:glycogen-GYG1:GYS1-a tetramer
Compartment: cytosol
Catalyst: PPP1R3C, protein-macromolecule adaptor activity
Where:
  PTG:glycogen-GYG1:GYS1-a tetramer = complex of Mg2+, PPP1R3C, 2 glycogen-GYG1, 2 GYS1
References, PMID: 18070875
Leads to: step 7

(7) GYS1 catalyzes the incorporation of phosphoglucose into glycogen-GYG1
Glycogen synthase 1 (GYS1) catalyzes the incorporation of phosphoglucose into the glycogen-GYG1 molecules with which it is associated in a cytosolic glycogen granule. This reaction occurs at a low rate, yielding approximately one molecule of glucose phosphorylated at its C2, C3, or C6 positions incorporated into a growing glycogen polymer per ten thousand glucose molecules incorporated (DePaoli-Roach et al. 2015; Irimia et al. 2015; Nitschke et al. 2013; Tagliabracci et al. 2011). The function of these small amounts of phosphoglucose in normal glycogen remains to be established.
Reaction: PTG:glycogen-GYG1:GYS1-a tetramer + UDP-Glc -> UMP + PTG:phosphoglycogen-GYG1:GYS1-a tetramer + H+
Compartment: cytosol
Catalyst: PTG:glycogen-GYG1:GYS1-a tetramer, glycogen synthase activity, transferring glucose-1-phosphate (active unit: GYS1)
Where:
  UMP = uridine 5'-monophosphate(2-)
  PTG:phosphoglycogen-GYG1:GYS1-a tetramer = complex of Mg2+, PPP1R3C, 2 GYS1, 2 polysaccharide-P-GYG1
  polysaccharide-P-GYG1: with O4'-glucosyl-L-tyrosine at 195
References, PMID: 26216881, 23663739, 25416783, 21356517
Leads to: step 8

(8) EPM2A dimer binds PPP1R3C:phosphoglycogen-GYG1 complex
EPM2A (laforin) dimer binds to the PPP1R3C:phosphoglycogen-GYG1 (glycogenin 1) complex, probably through interactions with the PPP1R3C (PTG) and glycogen moieties of the complex (Worby et al. 2008).
Reaction: EPM2A dimer + PTG:phosphoglycogen-GYG1:GYS1-a tetramer -> laforin:PTG:phosphoglycogen-GYG1:GYS1-a tetramer
Compartment: cytosol
Catalyst: PTG:phosphoglycogen-GYG1:GYS1-a tetramer, protein-macromolecule adaptor activity (active unit: PPP1R3C)
Where:
  EPM2A dimer = complex of 2 EPM2A
  laforin:PTG:phosphoglycogen-GYG1:GYS1-a tetramer = complex of EPM2A dimer, Mg2+, PPP1R3C, 2 GYS1, 2 polysaccharide-P-GYG1
References, PMID: 18070875
Leads to: step 9

(9) EPM2A dimer dephosphorylates phosphoglycogen-GYG1
EPM2A (laforin), associated with PPP1R3C (protein phosphatase 1 regulatory subunit 3C, PTG) and phosphoglycogen-GYG1 in a cytosolic glycogen particle, catalyzes the dephosphorylation of phosphoglycogen (Tagliabracci et al. 2007). The catalytically active form of EPM2A has been shown to be a homodimer (Raththagala et al. 2015; Sankhala et al. 2015).
Reaction: H2O + laforin:PTG:phosphoglycogen-GYG1:GYS1-a tetramer -> laforin:PTG:glycogen-GYG1:GYS1-a tetramer + Pi
Compartment: cytosol
Catalyst: laforin:PTG:phosphoglycogen-GYG1:GYS1-a tetramer, carbohydrate phosphatase activity (active unit: EPM2A)
Where:
  laforin:PTG:glycogen-GYG1:GYS1-a tetramer = complex of EPM2A dimer, Mg2+, PPP1R3C, 2 glycogen-GYG1, 2 GYS1
References, PMID: 25538239, 25544560, 18040046
Leads to: step 10

(10) NHLRC1 mediated ubiquitination of EPM2A and PPP1RC3 associated with glycogen-GYG1
NHLRC1 (malin) associates with the glycogen particle where it functions as a ubiquitin E3 ligase to mediate the polyubiquitination of EPM2A (laforin) and PPP1R3C (PTG). The two polyubiquitinated proteins are targeted for proteasome-mediated degradation, leaving a glycogen-GYG1 particle associated with GYS1 (Gentry et al. 2005, Worby et al. 2008). In NHLRC1 knockout mice, PPP1R3C levels are unchanged, rather than increased, suggesting that NHLRC1 does not target PPP1R3C for degradation. However, EPM2A protein levels are increased in this knockout consistent with NHLRC1's proposed role (DePaoli-Roach et al. 2010).
Reaction: laforin:PTG:glycogen-GYG1:GYS1-a tetramer + 2 ubiquitin -> K48polyUb-PPP1R3C + glycogen-GYG1:GYS1-a tetramer + 2 K48polyUb-EPM2A
Compartment: cytosol
Catalyst: NHLRC1, ubiquitin-protein transferase activity (EC 6.3.2.19)
Where:
  ubiquitin = any of RPS27A(1-76), UBA52(1-76), UBB(1-76), UBB(77-152), UBB(153-228), UBC(1-76), UBC(77-152), UBC(153-228), UBC(229-304), UBC(305-380), UBC(381-456), UBC(457-532), UBC(533-608), UBC(609-684)
  K48polyUb-PPP1R3C: with ubiquitinylated lysine
  K48polyUb-EPM2A: with ubiquitinylated lysine
References, PMID: 18070875, 20538597, 15930137
Leads to: step 6

(11) Autoglucosylation of GYG2 complexed with GYS2-a
Glycogenin 2 (GYG2) catalyzes its autoglycosylation reaction with UDP-glucose to form oligo (1,4)-alpha-D-glucosyl GYG2 (Mu et al. 1997). The oligosaccharide is annotated here as containing four glucose residues. Glycogenin occurs as a homodimer complexed with two molecules of glycogen synthase 1 (GYS2), here in a unphosphorylated (a) form (Roach et al. 2012).
Reaction: GYG2:GYS2-a tetramer + 8 UDP-Glc -> oligoGlc-GYG2:GYS2-a tetramer + 8 H+ + 8 UDP
Compartment: cytosol
Catalyst: GYG2:GYS2-a tetramer, glycogenin glucosyltransferase activity (active unit: GYG2) (EC 2.4.1.186)
Where:
  GYG2:GYS2-a tetramer = complex of Mg2+, 2 GYS2, 2 GYG2
  oligoGlc-GYG2:GYS2-a tetramer = complex of Mg2+, 2 oligo((1,4)-alpha-glycosyl) GYG2, 2 GYS2
  oligo((1,4)-alpha-glycosyl) GYG2: with O4'-glucosyl-L-tyrosine at 228
References, PMID: 22248338, 9346895
Leads to: step 12

(12) GYS2 catalyzes the polyglucosylation of oligoGlc-GYG2
Unphosphorylated glycogen synthase 2 (GYS2-a) complexed with oligo-D-glucose-GYG2 catalyzes the polyglucosylation of the latter. (Here the addition of four glucose residues is annotated.) (Orho et al. 1998; Roach et al. 2012).
Reaction: oligoGlc-GYG2:GYS2-a tetramer + 8 UDP-Glc -> 8 H+ + polyGlc-GYG2:GYS2-a tetramer + 8 UDP
Compartment: cytosol
Catalyst: oligoGlc-GYG2:GYS2-a tetramer, alpha-1,4-glucan glucosyltransferase (UDP-glucose donor) activity (active unit: GYS2) (EC 2.4.1.11)
Where:
  polyGlc-GYG2:GYS2-a tetramer = complex of Mg2+, 2 GYS2, 2 poly((1,4)-alpha-glucosyl)GYG2
  poly((1,4)-alpha-glucosyl)GYG2: with O4'-glucosyl-L-tyrosine at 228
References, PMID: 22248338, 9691087
Leads to: step 13

(13) GBE1 catalyzes branch formation in polyGlc-GYG2 complexed with GYS2-a
Cytosolic glycogen branching enzyme (GBE1) associated with glycogen granules transfers terminal alpha(1,4) glucose blocks to form alpha(1,6) branches on growing glycogen molecules formed on glycogenin 2 (GYG2) complexed with unphosphorylated glycogen synthase 2 (GYS2-a) (Bao et al. 1996; Roach et al. 2012).
Reaction: polyGlc-GYG2:GYS2-a tetramer -> glycogen-GYG2:GYS2-a tetramer
Compartment: cytosol
Catalyst: GBE1, 1,4-alpha-glucan branching enzyme activity (EC 2.4.1.18)
Where:
  glycogen-GYG2:GYS2-a tetramer = complex of 2 glycogen-GYG2, Mg2+, 2 GYS2
  glycogen-GYG2: with O4'-glucosyl-L-tyrosine at 228
References, PMID: 22248338, 8613547
Leads to: step 14

(14) PPP1R3C binds to glycogen:GYG2:GYS2
Protein phosphatase 1 regulatory subunit 3C (PPP1R3C, PTG) binds to glycogen particles containing GYG2 (glycogenin 2) and GYS2 (glycogen synthase 2). PPP1R3C appears to function as a scaffolding protein to mediate association of other proteins with glycogen granules and to promote the synthesis of glycogen (Worby et al. 2008). This reaction, involving GYG and GYS isoforms largely expressed in the liver has not been studied in detail but is inferred from the better-characterized one involving GYG1- and GYS1-containing glycogen particles ("muscle" isoforms, widely expressed in the body outside the liver).
Reaction: PPP1R3C + glycogen-GYG2:GYS2-a tetramer -> PTG:glycogen-GYG2:GYS2-a tetramer
Compartment: cytosol
Catalyst: PPP1R3C, protein-macromolecule adaptor activity
Where:
  PTG:glycogen-GYG2:GYS2-a tetramer = complex of 2 glycogen-GYG2, Mg2+, PPP1R3C, 2 GYS2
References, PMID: 18070875
Leads to: step 15

(15) GYS2 catalyzes the incorporation of phosphoglucose into glycogen-GYG2
Glycogen synthase 2 (GYS2) catalyzes the incorporation of phosphoglucose into the glycogen-GYG1 molecules with which it is associated in a cytosolic glycogen granule. This reaction occurs at a low rate, yielding approximately one molecule of glucose phosphorylated at its C2, C3, or C6 positions incorporated into a growing glycogen polymer per ten thousand glucose molecules incorporated (DePaoli-Roach et al. 2015; Irimia et al. 2015; Nitschke et al. 2013; Tagliabracci et al. 2011). The function of these small amounts of phosphoglucose in normal glycogen remains to be established. This reaction has been characterized in muscle cells, where it is catalyzed by the homologous GYS1 enzyme. The occurrence of the reaction in liver, catalyzed by GYS2, can be inferred from the fact that in the absence of the enzyme EMP2A (laforin) that removes these phosphate groups, abnormally phosphorylated glycogen accumulates in both tissues (Worby et al. 2008).
Reaction: PTG:glycogen-GYG2:GYS2-a tetramer + UDP-Glc -> PTG:phosphoglycogen-GYG2:GYS2-a tetramer + UMP + H+
Compartment: cytosol
Catalyst: PTG:glycogen-GYG2:GYS2-a tetramer, glycogen synthase activity, transferring glucose-1-phosphate (active unit: GYS2)
Where:
  PTG:phosphoglycogen-GYG2:GYS2-a tetramer = complex of 2 polysaccharide-P-GYG2, Mg2+, PPP1R3C, 2 GYS2
  polysaccharide-P-GYG2: with O4'-glucosyl-L-tyrosine at 228
References, PMID: 26216881, 23663739, 18070875, 25416783, 21356517
Leads to: step 16

(16) EPM2A dimer binds PPP1R3C:phosphoglycogen-GYG2 complex
EPM2A (laforin) dimer binds to the PPP1R3C:phosphoglycogen-GYG2 (glycogenin 2) complex, probably through interactions with the PPP1R3C (PTG) and glycogen moieties of the complex (Worby et al. 2008). This reaction is inferred from the properties of the better studied muscle glycogen particles containing GYG1 (glycogenin 1), and from the fact that in the absence of EMP2A (laforin) function, liver glycogen particles become abnormal in the same way as do muscle particles.
Reaction: EPM2A dimer + PTG:phosphoglycogen-GYG2:GYS2-a tetramer -> laforin:PTG:phosphoglycogen-GYG2:GYS2-a tetramer
Compartment: cytosol
Catalyst: PTG:phosphoglycogen-GYG2:GYS2-a tetramer, protein-macromolecule adaptor activity (active unit: PPP1R3C)
Where:
  laforin:PTG:phosphoglycogen-GYG2:GYS2-a tetramer = complex of 2 polysaccharide-P-GYG2, EPM2A dimer, Mg2+, PPP1R3C, 2 GYS2
References, PMID: 18070875
Leads to: step 17

(17) EPM2A dimer dephosphorylates phosphoglycogen-GYG2
EPM2A (laforin), associated with PPP1R3C (protein phosphatase 1 regulatory subunit 3C, PTG) and phosphoglycogen-GYG2 in a cytosolic glycogen particle, catalyzes the dephosphorylation of phosphoglycogen (Tagliabracci et al. 2007). This reaction is inferred from the activity of EPM2A on phosphoglycogen-GYG1, and from the fact that in the absence of normal EPM2A activity, abnormally phosphorylated forms of both glycogen-GYG1 and glycogen-GYG2 accumulate in cells. The catalytically active form of EPM2A has been shown to be a homodimer (Raththagala et al. 2015; Sankhala et al. 2015).
Reaction: laforin:PTG:phosphoglycogen-GYG2:GYS2-a tetramer + H2O -> laforin:PTG:glycogen-GYG2:GYS2-a tetramer + Pi
Compartment: cytosol
Catalyst: laforin:PTG:phosphoglycogen-GYG2:GYS2-a tetramer, carbohydrate phosphatase activity (active unit: EPM2A)
Where:
  laforin:PTG:glycogen-GYG2:GYS2-a tetramer = complex of EPM2A dimer, 2 glycogen-GYG2, Mg2+, PPP1R3C, 2 GYS2
References, PMID: 25538239, 25544560, 18040046
Leads to: step 18

(18) NHLRC1 mediated ubiquitination of EPM2A (laforin) and PPP1RC3 (PTG) associated with glycogen-GYG2
NHLRC1 (malin) associates with the glycogen particle where it functions as a ubiquitin E3 ligase to mediate the polyubiquitination of EPM2A (laforin) and PPP1R3C (protein phosphatase 1 regulatory subunit 3C, PTG). The two polyubiquitinated proteins are targeted for proteasome-mediated degradation, leaving a glycogen-GYG2 particle associated with glycogen synthase 2 GYS2 (Gentry et al. 2005, Worby et al. 2008). In NHLRC1 knockout mice, PPP1R3C levels are unchanged, rather than increased, suggesting that NHLRC1 does not target PPP1R3C for degradation. However, EPM2A protein levels are increased in this knockout consistent with NHLRC1's proposed role. (DePaoli-Roach et al. 2010). This process is inferred from studies of muscle glycogen and from the fact that defects in either EPM2A or NHLRC1 lead to formation of similar aberrant glycogen particles in both tissues.
Reaction: laforin:PTG:glycogen-GYG2:GYS2-a tetramer + 2 ubiquitin -> K48polyUb-PPP1R3C + 2 K48polyUb-EPM2A + glycogen-GYG2:GYS2-a tetramer
Compartment: cytosol
Catalyst: NHLRC1, ubiquitin-protein transferase activity (EC 6.3.2.19)
References, PMID: 18070875, 20538597, 15930137
Leads to: step 14

(19) Autoglucosylation of GYG1 complexed with GYS1-b
Glycogenin 1 (GYG1) catalyzes its autoglycosylation reaction with UDP-glucose to form oligo (1,4)-alpha-D-glucosyl GYG1 (Moslemi et al. 2010). The oligosaccharide is annotated here as containing four glucose residues. Glycogenin occurs as a homodimer complexed with two molecules of glycogen synthase 1 (GYS1), here in a phosphorylated (b) form (Roach et al. 2012).
Reaction: GYG1:GYS1-b tetramer + 8 UDP-Glc -> oligoGlc-GYG1:GYS1-b tetramer + 8 H+ + 8 UDP
Compartment: cytosol
Catalyst: GYG1:GYS1-b tetramer, glycogenin glucosyltransferase activity (active unit: GYG1) (EC 2.4.1.186)
Where:
  GYG1:GYS1-b tetramer = complex of 2 p-S-GYS1, Mg2+, 2 GYG1
  p-S-GYS1: with O-phospho-L-serine
  oligoGlc-GYG1:GYS1-b tetramer = complex of 2 p-S-GYS1, Mg2+, 2 oligo((1,4)-alpha-glucosyl) GYG1
References, PMID: 22248338, 20357282
Leads to: step 20

(20) Phosphorylated GYS1 catalyzes the polyglucosylation of oligoGlc-GYG1
Phosphorylated glycogen synthase 1 (GYS1-b) complexed with oligo-D-glucose-GYG1 catalyzes the polyglucosylation of the latter. (Here the addition of four glucose residues is annotated.) This reaction is allosterically activated by glucose-6-phosphate (G6P) (Cameron et al. 2009; Roach et al. 2012). Glucose-6-phosphate (G6P) activates the phosphorylated ("b") form of GYS1 ("muscle") glycogen synthase (Roach et al. 2012).
Reaction: oligoGlc-GYG1:GYS1-b tetramer + 8 UDP-Glc -> polyGlc-GYG1:GYS1-b tetramer + 8 H+ + 8 UDP
Compartment: cytosol
Catalyst: oligoGlc-GYG1:GYS1-b tetramer, alpha-1,4-glucan glucosyltransferase (UDP-glucose donor) activity (active unit: p-S-GYS1) (EC 2.4.1.11)
Activators (+): G6P
Where:
  polyGlc-GYG1:GYS1-b tetramer = complex of 2 p-S-GYS1, 2 poly((1,4)-alpha-glucosyl)GYG1, Mg2+
References, PMID: 22248338, 19699667
Leads to: step 21

(21) GBE1 catalyzes branch formation in polyGlc-GYG1 complexed with GYS1-b
Cytosolic glycogen branching enzyme (GBE1) associated with glycogen granules transfers terminal alpha(1,4) glucose blocks to form alpha(1,6) branches on growing glycogen molecules formed on glycogenin 1 (GYG1) complexed with phosphorylated glycogen synthase 1 (GYS1-b) (Bao et al. 1996; Roach et al. 2012).
Reaction: polyGlc-GYG1:GYS1-b tetramer -> glycogen-GYG1:GYS1-b tetramer
Compartment: cytosol
Catalyst: GBE1, 1,4-alpha-glucan branching enzyme activity (EC 2.4.1.18)
Where:
  glycogen-GYG1:GYS1-b tetramer = complex of 2 p-S-GYS1, Mg2+, 2 glycogen-GYG1
References, PMID: 22248338, 8613547

(22) Autoglucosylation of GYG2 complexed with GYS2-b
Glycogenin 2 (GYG2) catalyzes its autoglycosylation reaction with UDP-glucose to form oligo (1,4)-alpha-D-glucosyl GYG2 (Mu et al. 1997). The oligosaccharide is annotated here as containing four glucose residues. Glycogenin occurs as a homodimer complexed with two molecules of glycogen synthase 1 (GYS2), here in a phosphorylated (b) form (Roach et al. 2012).
Reaction: GYG2:GYS2-b tetramer + 8 UDP-Glc -> oligoGlc-GYG2:GYS2-b tetramer + 8 H+ + 8 UDP
Compartment: cytosol
Catalyst: GYG2:GYS2-b tetramer, glycogenin glucosyltransferase activity (active unit: GYG2) (EC 2.4.1.186)
Where:
  GYG2:GYS2-b tetramer = complex of 2 p-S-GYS2, Mg2+, 2 GYG2
  p-S-GYS2: with O-phospho-L-serine
  oligoGlc-GYG2:GYS2-b tetramer = complex of 2 p-S-GYS2, Mg2+, 2 oligo((1,4)-alpha-glycosyl) GYG2
References, PMID: 22248338, 9346895

Members (14): EPM2A, GBE1, GYG1, GYG2, GYS1, GYS2, NHLRC1, PGM1, PPP1R3C, RPS27A, UBA52, UBB, UBC, UGP2